Reaction: 1-Acylglycerol-Ld-Sm-Pool (MNXM1089010) + ATP (MNXM3) = ADP (MNXM40333) + a 1-acyl-sn-glycero-3-phosphate (MNXM728506)
Not balanced or not checked.

The same reaction in each source database:
- BiGG: ADP C10H12N5O10P2 + H+ + 1-Acylglycerol-3P-Ld-Sm-Pool = ATP C10H12N5O13P3 + 1-Acylglycerol-Ld-Sm-Pool

Names: Acylglycerol Kinase

Source identifiers: BiGG HMR_0678
MetaNetX MNXR158369
